Organism: Homo sapiens
Assembly: Heteroteramer

Components:
1. RBX1 (E3 ubiquitin-protein ligase RBX1, UniProt P62877), 1 copy
2. CUL4B (Cullin-4B, UniProt Q13620), 1 copy
3. DDB1 (DNA damage-binding protein 1, UniProt Q16531), 1 copy
4. DCAF1 (DDB1- and CUL4-associated factor 1, UniProt Q9Y4B6), 1 copy

EC: 2.3.2.27
Evidence: biological system reconstruction evidence based on paralogy evidence used in manual assertion (ECO:0005546)
References: PMID 34595758

Complex: CRL4-DCAF1 E3 ubiquitin ligase complex, CUL4B variant
Complex Portal accession: CPX-2770
Also called: CUL4B-RBX1-DDB1-VPRBP complex

E3 ubiquitin ligase which catalyzes the transfer of ubiquitin from an E2 enzyme to a substrate bound to a substrate receptor DCAF15. The complex has a role in regulating fundamental cellular processes such as DNA replication, cell cycle progression, transcription, zygotic development and reproduction.

Properties: The cullin protein (CUL4A/B) acts as an assembly factor that provides a scaffold for assembly of a RING box-domain protein (RBX1), the adaptor protein (DDB1) and a substrate receptor known as a DCAFs (DDB1 and Cullin4-Associated Factor) recruited by DDB1 which in turn recognize specific substrate proteins for ubiquitination. DDB1 uses one of its three beta-propeller domains to anchor to the N-terminal region of CUL4 whilst the other two form an interwoven double-propeller U-shaped fold which provide a binding surface for DCAF proteins. The complex appears to exist in a exists in an oligomeric dimer/tetramer equilibrium, with the dimer potentially being the active entity.

Gene Ontology: Cul4B-RING E3 ubiquitin ligase complex (GO:0031465); ubiquitin binding (GO:0043130); ubiquitin protein ligase activity (GO:0061630)